Relations of Homo sapiens PIGZ in Recon X, through Pathway Commons
Pathway Commons derived these pairs by rule from the database's reactions. Any PMIDs belong to those reactions, and may not test the pair.

PIGZ catalyses a step that follows the step catalysed by PIGB [PMID 8861954, 15208306]; PIGF [PMID 8463218, 10781593, 15208306, 15632136]; PIGG [PMID 15208306, 15632136]; PIGN [PMID 10574991, 15208306]; PIGO [PMID 8463218, 10781593, 15208306].
PIGZ catalyses a step that precedes the step catalysed by ALG10 [PMID 15208306]; GPAA1 [PMID 9356492, 9468317, 10727241, 11483512, 12802054, 15208306]; PIGF [PMID 15208306, 15632136]; PIGG [PMID 15208306, 15632136]; PIGK [PMID 9356492, 9468317, 10727241, 11483512, 12802054, 15208306]; PIGO [PMID 15208306, 15632136]; PIGS [PMID 9356492, 9468317, 10727241, 11483512, 12802054, 15208306]; PIGT [PMID 9356492, 9468317, 10727241, 11483512, 12802054, 15208306]; PIGU [PMID 9356492, 9468317, 10727241, 11483512, 12802054, 15208306].
PIGZ controls consumption of dolichyl D-mannosyl phosphate [PMID 15208306].
PIGZ controls production of dolichyl phosphate(2-) [PMID 15208306].